Fatty Acids, Volatile
Rattus norvegicus, Comparative Toxicogenomics Database, MeSH D005232

Effects on cell and tissue processes:
- Chlorpyrifos inhibits the reaction [[Inulin affects short-chain fatty acid metabolic process] which results in increased abundance of Fatty Acids, Volatile], in Digestive System (PMID 27760213)
- Chlorpyrifos inhibits the reaction [[[Inulin affects short-chain fatty acid metabolic process] which results in increased abundance of Fatty Acids, Volatile] which results in increased abundance of Butyric Acid], in Digestive System (PMID 27760213)
- [Inulin affects short-chain fatty acid metabolic process] which results in increased abundance of Fatty Acids, Volatile, in Digestive System (PMID 27760213)
- [[Inulin affects short-chain fatty acid metabolic process] which results in increased abundance of Fatty Acids, Volatile] which results in increased abundance of Butyric Acid, in Digestive System (PMID 27760213)
